Organism: Homo sapiens

Receptors in cell-cell communication lists:
1. CDH23 (Cadherin-23): listed by NicheNet v1; predicted
2. CFTR (Cystic fibrosis transmembrane conductance regulator): listed by NicheNet v1; predicted
3. DLG4 (MAGUK scaffold protein DLG4): listed by NicheNet v1; predicted
4. TMC1 (Transmembrane channel-like protein 1): listed by NicheNet v2
5. TMC2 (Transmembrane channel-like protein 2): listed by NicheNet v2

Ligand: PCDH15
Protein name: Protocadherin-15